Text mining of the figure suggests these Homo sapiens genes: ESR2, PIK3CG, MTOR, ALDOA, HIF1A, MYC, TNF, STAT3

Caption: The figure illustrates the mechanisms by which ISL exerts its antitumor effects in colorectal cancer. ISL activates the ESR2/PI3K/AKT signaling axis, downregulates pro-proliferative and anti-apoptotic proteins, and upregulates pro-apoptotic proteins, thereby inhibiting cell proliferation and inducing apoptosis. It also enhances TRAIL-mediated caspase-dependent apoptosis by upregulating DR5, showing synergistic effects with chemotherapeutic agents. Additionally, ISL reduces tumor-promoting M2 macrophage polarization by suppressing pro-inflammatory mediators and related signaling pathways. ISL improves gut microbiota dysbiosis by increasing butyrate-producing beneficial bacteria and reducing opportunistic pathogens. Furthermore, ISL-loaded nanoliposomes inhibit key glycolytic enzymes and disrupt energy metabolism by regulating the AMPK/mTOR signaling pathway
Paper: Correction: Targeting digestive system cancers with isoliquiritigenin: a comprehensive review of antitumor mechanisms. Zhichun Li, et al. Front Pharmacol. 2025 Oct 22;16(NA). PMC12587428, F4
Pathway figure: Figure illustrates the mechanisms by which ISL exerts its antitumor effects in colorectal cancer
